cimoxatone
Rattus norvegicus, Comparative Toxicogenomics Database, MeSH C026234

Cimoxatone results in decreased activity of protein:
- Maoa (PMID 15178694)
